fluoxastrobin
Cricetulus griseus, Comparative Toxicogenomics Database, MeSH C550006

Interactions in context:
- fluoxastrobin inhibits the reaction [Doxycycline results in increased activity of RORC protein] (PMID 30818834)
